References for The ER to Golgi Transport Factor (ER/G-TF) Family (TC 9.B.214)
============================================================

Foley, D.A., H.J. Sharpe, and S. Otte. (2007). Membrane topology of the endoplasmic reticulum to Golgi transport factor Erv29p. Mol. Membr. Biol. 24: 259-268.
Kim, J., C.M. Hong, S.M. Park, D.H. Shin, J.Y. Kim, S.M. Kwon, J.H. Kim, C.D. Kim, D.S. Lim, and D. Lee. (2018). SURF4 has oncogenic potential in NIH3T3 cells. Biochem. Biophys. Res. Commun. 502: 43-47.
Nambi, S., J.E. Long, B.B. Mishra, R. Baker, K.C. Murphy, A.J. Olive, H.P. Nguyen, S.A. Shaffer, and C.M. Sassetti. (2015). The Oxidative Stress Network of Mycobacterium tuberculosis Reveals Coordination between Radical Detoxification Systems. Cell Host Microbe 17: 829-837.
Shen, Y., H.M. Gu, S. Qin, and D.W. Zhang. (2022). Surf4, cargo trafficking, lipid metabolism, and therapeutic implications. J Mol. Cell Biol. [Epub: Ahead of Print]
Wang, X., H. Wang, B. Xu, D. Huang, C. Nie, L. Pu, G.J.M. Zajac, H. Yan, J. Zhao, F. Shi, B.T. Emmer, J. Lu, R. Wang, X. Dong, J. Dai, W. Zhou, C. Wang, G. Gao, Y. Wang, C. Willer, X. Lu, Y. Zhu, and X.W. Chen. (2020). Receptor-Mediated ER Export of Lipoproteins Controls Lipid Homeostasis in Mice and Humans. Cell Metab. [Epub: Ahead of Print]
Welch, L.G. and S. Munro. (2019). A tale of short tails, through thick and thin: investigating the sorting mechanisms of Golgi enzymes. FEBS Lett. 593: 2452-2465.
Zhang, Y., V. Srivastava, and B. Zhang. (2023). Mammalian cargo receptors for endoplasmic reticulum-to-Golgi transport: mechanisms and interactions. Biochem Soc Trans 51: 971-981.